proline to cytochrome bo oxidase electron transfer (PWY0-1544)

Organism: Pseudomonas aeruginosa PAO1
Source: PAMDB

Proteins
Cytochrome o ubiquinol oxidase protein cyoD (cyoD, PA1320); Cytochrome o ubiquinol oxidase subunit 3 (cyoC, PA1319); Ubiquinol oxidase subunit 1 (cyoB, PA1318); Ubiquinol oxidase subunit 2 (cyoA, PA1317); Bifunctional protein putA (putA, PA0782)

Metabolites
(S)-1-pyrroline-5-carboxylate; L-proline; oxygen; H2O; H+